TPCN1 (Homo sapiens): relations recorded in Comparative Toxicogenomics Database
Pathway Commons computed the links between genes from records about chemicals. Many just mean that two genes share a chemical or a treatment in the cited papers.

TPCN1 has its expression controlled by INS [PMID 28628672].
TPCN1 has its state changed by AQP7 [PMID 11972053, 32406909]; AQP9 [PMID 11972053, 19341753, 32406909]; AS3MT [PMID 28537708, 32406909]; CTSL [PMID 23968587, 32406909]; GSTO1 [PMID 16930657, 32406909]; PNP [PMID 12928150, 19248796, 32406909]; SLCO1B1 [PMID 16479312, 32406909].
TPCN1 is affected by 17beta-estradiol [PMID 23019147, 31614463]; 2,3,7,8-tetrachlorodibenzodioxine [PMID 22903824]; 3-isobutyl-1-methyl-7H-xanthine [PMID 28628672]; 4,4'-sulfonyldiphenol [PMID 28628672]; Arsenic [PMID 25304211]; CGP 52608 [PMID 28238834]; FR900359 [PMID 37730182]; Lactic Acid [PMID 30851411]; Manganese [PMID 17175027]; N(alpha)-methyl-L-tryptophan [PMID 31054353]; aflatoxin B1 [PMID 30157460]; all-trans-retinoic acid [PMID 33167477]; arsenite(3-) [PMID 32406909]; benzo[a]pyrene [PMID 22316170, 27901495, 30157460]; benzo[e]pyrene [PMID 30157460]; bisphenol A [PMID 28628672, 29275510, 30248606, 32156529, 34585602]; bisphenol F [PMID 28628672]; butanal [PMID 26079696]; cadmium dichloride [PMID 25596134]; carcinogenic agent [PMID 22269147]; chloroacetaldehyde [PMID 25596134]; cidofovir anhydrous [PMID 25596134]; cisplatin [PMID 25596134, 27392435, 27594783]; clodronic acid [PMID 25596134]; cyclosporin A [PMID 25596134].
TPCN1 is affected by dexamethasone [PMID 28628672]; dioxygen [PMID 25596134]; entinostat [PMID 27188386]; ethyl methanesulfonate [PMID 23649840]; formaldehyde [PMID 23649840]; indometacin [PMID 28628672]; kojic acid [PMID 16595896]; manganese(II) chloride [PMID 17175027, 28801915]; methapyrilene [PMID 30157460]; methotrexate [PMID 17400583]; methyl methanesulfonate [PMID 23649840]; mocetinostat [PMID 33770205]; mutagen [PMID 22269147]; nickel atom [PMID 24768652, 25583101]; paracetamol [PMID 21420995]; potassium chromate [PMID 22714537]; rotenone [PMID 29955902]; silicon dioxide [PMID 25895662]; sunitinib [PMID 31533062]; urethane [PMID 28818685]; vorinostat [PMID 33770205]; zoledronic acid [PMID 25596134].
TPCN1 is in a complex with G3BP1; RORA.